# SLIT and NTRK-like protein 6
KEGG ortholog K25837
Symbol: SLITRK6

Pathways:
- Cell adhesion molecules (map04514)
- IgSF CAM signaling (map04517)

Diseases:
- Deafness and myopia (H02355)

Genes in model organisms:
- Homo sapiens (human): SLITRK6
- Mus musculus (house mouse): Slitrk6
- Rattus norvegicus (rat): Slitrk6
- Danio rerio (zebrafish): slitrk6

References:
- Aruga J et al. Human SLITRK family genes: genomic organization and expression profiling in normal brain and brain tumor tissue. Gene 315:87-94 (2003) doi:10.1016/s0378-1119(03)00715-7
